MNXR206580: reaction in the MetaNetX namespace

Reaction: L-dehydroascorbic acid + 14-hydroxy-E4-neuroprostane + H2O = 14-hydroperoxy-H4-neuroprostane + H(+) + L-ascorbate
Mass and charge balanced.

The same reaction in each source database:
- VMH RE2872C: h + L-ascorbate + 14-hydroperoxy-H4-neuroprostane => Water + dehydroascorbide(1-) + 14-hydroxy-E4-neuroprostane
